Riboflavin metabolism

Organism: Toxoplasma gondii ME49
Source: Library of Apicomplexan Metabolic Pathways (LAMP)

Riboflavin, also known as vitamin B2 is an important component of the cofactors FAD and FMN. These cofactors form part of flavoproteins and essential for many metabolic pathways including fatty acid metabolism, citrate cycle and electron transport chain. FAD is a crucial electron acceptor in addition to NAD+ and NADP+ in these pathways. The apicomplexans Plasmodium falciparum and Toxoplasma gondii do not possess the metabolic ability to synthesise riboflavin de novo and therefore the enzymes involved in synthesis of riboflavin from GTP and ribulose 5-phosphate are absent in both genomes. These species salvage riboflavin from host and generate FMN and FAD de novo as these possess the enzymes riboflavin kinase and FAD synthase. Although depletion of riboflavin in growth medium has not resulted in any inhibition of growth of P. falciparum parasites cultured with erythrocytes, the in vivo studies showed the association of riboflavin deficiency with adverse effects in parasite growth. It may suggest that the stores of riboflavin in erythrocytes is sufficient to supplement the parasites [1]. A clinical study of malaria-infected children with riboflavin deficiency pointed out that the parasite count is lower in these children compared to children with riboflavin in normal range, although the riboflavin-deficient children recovered slower [2]. In contrast, a recent study by Akompong et al demonstrated that the treatment of infected erythrocyte cells with riboflavin for 24 hours resulting in reduction in parasite levels of oxidised haemoglobin by 55%, hemozoin by 50% and size of food vacuole by 47%. In addition, treating for 48 hours has resulted in further reduction in food vacuole size and inhibition of asexual Plasmodium growth [3]. This may suggest the toxicity of higher concentrations of flavins in P. falciparum and further studies need to be conducted in order to understand the role of riboflavin in apicomplexan metabolism and growth. The transporters which are involved in the transport of riboflavin through parasite membranes are not yet identified in both P. falciparum and T. gondii.

Sources and fates of metabolites:
- substrate Riboflavin, from Host
- product FMN/FAD, used in Many metabolic pathways

Enzymes:
- Riboflavin kinase; EC Number: 2.7.1.26; Gene id: TGME49_216740
- FAD synthetase; EC Number: 2.7.7.2; Gene id: TGME49_214280; Protein localisation: Mitochondrion; Localisation data source: Previous publication
- Acid phosphatase; EC Number: 3.1.3.2; Gene id: TGME49_204080
- Acid phosphatase; EC Number: 3.1.3.2; Gene id: TGME49_222840; Protein localisation: Cytoplasm-nuclear; Localisation data source: Previous publication
- Acid phosphatase; EC Number: 3.1.3.2; Gene id: TGME49_304650; Protein localisation: Plasma membrane; Localisation data source: Previous publication
